Candidate Homo sapiens genes, from OCR of the figure and alias matching: MPL, SRF, FAS, DAXX, CD14, ECSIT, TEK, FLNA, NPAT, JUN, MAX, TAB2

Caption: Proteins or complexes encoded by susceptibility genes are marked in a white background color. A red background color represents target genes that repeat with risk genes. A green background color represents target genes that do not repeat with risk genes, and a yellow background represents risk genes. MiRNAs with red frames negatively regulated their targets.
Paper: Identifying characteristic miRNAs-genes and risk pathways of multiple sclerosis based on bioinformatics analysis. Deling Luo, et al. Oncotarget. 2018 Jan 12;9(4):5287-5300. PMC5797050, Figure 4
Pathway figure: Identifying characteristic miRNAs-genes and risk pathways of multiple sclerosis based on bioinformatics analysis
